MNXR201115: reaction in the MetaNetX namespace

Reaction: diphosphate + (S)-beta-bisabolene = (2Z,6Z)-farnesyl diphosphate
Mass and charge balanced.
Compounds:
- diphosphate (MNXM11; chebi:33019), HO7P2, charge -3, SMILES [H]OP(=O)([O-])OP(=O)([O-])[O-]
- (S)-beta-bisabolene (MNXM1371458; chebi:49263), C15H24, charge 0, SMILES C=C(CCC=C(C)C)[C@@H]1CC=C(C)CC1
- (2Z,6Z)-farnesyl diphosphate (MNXM732546; chebi:60374), C15H25O7P2, charge -3, SMILES CC(C)=CCC/C(C)=C\CC/C(C)=C\COP(=O)([O-])OP(=O)([O-])[O-]

The same reaction in each source database:
- Rhea 68524: (2Z,6Z)-farnesyl diphosphate = beta-bisabolene + diphosphate
